Pathway figure: Cell type-specific metabolism of T
Paper: Extensive Metabolic Remodeling Differentiates Non-pathogenic and Pathogenic Growth Forms of the Dimorphic Pathogen Talaromyces marneffei. Shivani Pasricha, et al. Front Cell Infect Microbiol. 2017;7:368. PMC5563070, F6
Text mining of the figure suggests these Homo sapiens genes: INS, CIT, MAL

Caption: Cell type-specific metabolism of T. marneffei. Carbon utilization through the glycolytic pathway and the TCA cycle of T. marneffei hyphal and yeast cells is shown in cartoon form. Metabolite abundances are depicted by circle and font sizes, metabolic flux by the thickness of blue arrows and the relative level of metabolite uptake from exogenous medium is represented by the thickness of black arrows. Ala, Alanine; Cit, citrate; EtOH, ethanol; Fruc, fructose; Glc, glucose; G6P, glucose 6-phosphate; 3PG, 3-phosphoglycerate; Ins, inositol; Mal, malate; Mant, mannitol; Pyr, pyruvate; Succ, succinate; TCA, tricarboxylic acid cycle; Tre, trehalose.
